A KEGG ortholog group

Functional classification:
- KEGG Orthology (KO) > Brite Hierarchies > Protein families: metabolism > Peptidases and inhibitors
- Enzymes > 3. Hydrolases > 3.4  Acting on peptide bonds (peptidases) > 3.4.23  Aspartic endopeptidases > 3.4.23.42  this ortholog
- Peptidases and inhibitors > Aspartic peptidases > Family A5: thermopsin family

The ortholog described above: thermopsin
KEGG ortholog K01385
EC: 3.4.23.42

References:
- Lin X and Tang J. Purification, characterization, and gene cloning of thermopsin, a thermostable acid protease from Sulfolobus acidocaldarius. J Biol Chem 265:1490-5 (1990) PMID:2104843
